Reaction catalysed:
- a (9Z)-octadecenoyl-containing glycerolipid + 2 Fe(II)-[cytochrome b5] + O2 + 2 H(+) = a (9Z,12Z)-octadecadienoyl-containing glycerolipid + 2 Fe(III)-[cytochrome b5] + 2 H2O
Rhea reactions: a (9Z)-octadecenoyl-containing glycerolipid + 2 Fe(II)-[cytochrome b5] + O2 + 2 H(+) = a (9Z,12Z)-octadecadienoyl-containing glycerolipid + 2 Fe(III)-[cytochrome b5] + 2 H2O (RHEA:46332)
Pathways recorded on its proteins:
- Lipid metabolism; polyunsaturated fatty acid biosynthesis (1)

Swiss-Prot proteins (1 in 1 organisms):
- Arabidopsis thaliana (Mouse-ear cress): FAD2 (P46313)

This is EC 1.14.19.22, acyl-lipid omega-6 desaturase (cytochrome b5).
Other names: linoleate synthase; oleate desaturase; oleoyl-CoA desaturase; phosphatidylcholine desaturase
Class: Oxidoreductases (EC 1.-.-.-) > Acting on paired donors, with incorporation or reduction of molecular oxygen. The oxygen incorporated need not be derived from O2 (EC 1.14.-.-) > With oxidation of a pair of donors resulting in the reduction of molecular oxygen to two molecules of water (EC 1.14.19.-)
Comments:
- This microsomal enzyme introduces a cis double bond in fatty acids attached to lipid molecules at a location 6 carbons away from the methyl end of the fatty acid.
- The distance from the carboxylic acid end of the molecule does not affect the location of the new double bond.
- The most common substrates are oleoyl groups attached to either sn-1 or sn-2 position of the glycerol backbone in phosphatidylcholine. cf. EC 1.14.19.23.
- Formerly EC 1.3.1.35.
